Visual representation of molecular interactions in the HSF flock
Transcriptome analysis unraveled potential mechanisms of resistance to Haemonchus contortus infection in Merino sheep populations bred for parasite resistance. Runfeng Zhang, et al. Vet Res. 2019;50:7. PMC6345051, F4

Visual representation of molecular interactions in the HSF flock. The molecular interactions for the genes with significantly different abundance between the resistant and susceptible lines in the HSF flock in response to a primary Haemonchus contortus infection for 3 days were displayed. The network was inferred using Ingenuity Pathway Analysis (IPA v01-13). Solid lines imply direct relationships between gene products while dotted lines imply indirect interactions. Red: the genes with a significantly higher abundance in the Resistant line than in the susceptible line. Green: the genes with a significantly lower abundance in the Resistant line than in the susceptible line. The degree of changes in gene abundance is represented by the intensity of the color.

Text mining of the figure suggests these Homo sapiens genes: CR2, FCER2, JCHAIN, CD19, CD22, CCL22, CD79A, ITGA8, CXCL13, CCL19, FCMR, LTB, CD79B
